HERV-K_19p13.11 provirus ancestral Pol protein (gene HERVK_113, UniProt P63132, HMDBP11891); also called HERV-K113 Pol protein

Organism: Homo sapiens
EC: 2.7.7.49, 3.1.26.4
Specific function: Early post-infection, the reverse transcriptase converts the viral RNA genome into double-stranded viral DNA. The RNase H domain of the reverse transcriptase performs two functions. It degrades the RNA template and specifically removes the RNA primer from the RNA/DNA hybrid. Following nuclear import, the integrase catalyzes the insertion of the linear, double-stranded viral DNA into the host cell chromosome. Endogenous Pol proteins may have kept, lost or modified their original function during evolution.

Reactions:
Deoxynucleoside triphosphate + DNA(n) = Pyrophosphate + DNA(n + 1) (experimental data)

Associated metabolites:
Pyrophosphate

Gene Ontology:
Biological process: nucleic acid phosphodiester bond hydrolysis; RNA-dependent DNA replication; DNA integration; DNA recombination
Molecular function: DNA binding; RNA binding; ribonuclease H activity; RNA-directed DNA polymerase activity; zinc ion binding; metal ion binding